One subsystem of iRC1080, a genome-scale metabolic model of Chlamydomonas reinhardtii: 3 reactions and 4 genes.

1. UDP-glucuronate glucuronohydrolase, EC 2.4.1.17
   H2O + UDP-D-glucuronate -> D-Glucuronate + H+ + UDP  (cytosol)
   Genes: CRv4_Au5_s7_g13886_t1 or CRv4_Au5_s7_g13891_t1

2. L-ascorbate:oxygen oxidoreductase, EC 1.10.3.3
   2 L-Ascorbate + O2 -> 2 Dehydroascorbate + 2 H2O  (thylakoid)
   Genes: CRv4_Au5_s1_g1600_t1

3. Glutathione:dehydroascorbate oxidoreductase, EC 1.8.5.1
   Dehydroascorbate + 2 Reduced glutathione -> L-Ascorbate + Oxidized glutathione  (thylakoid)
   Genes: CRv4_Au5_s10_g774_t1

Subsystem: Ascorbate and aldarate metabolism